CTP biosynthesis via de novo pathway in Anaeromyxobacter dehalogenans (strain ATCC BAA-258 / DSM 21875 / 2CP-1)

Class: Pyrimidine metabolism

Sub-pathway: CTP from UDP
Step 2 of 2: CTP synthase, gene pyrG (A2cp1_4327), UniProt B8JBN6, EC 6.3.4.2
  UTP + L-glutamine + ATP + H2O = CTP + L-glutamate + ADP + phosphate + 2 H(+) [RHEA:26426]
  L-glutamine + H2O = L-glutamate + NH4(+) [RHEA:15889]
  UTP + NH4(+) + ATP = CTP + ADP + phosphate + 2 H(+) [RHEA:16597]
  Regulation: Allosterically activated by GTP, when glutamine is the substrate; GTP has no effect on the reaction when ammonia is the substrate. The allosteric effector GTP functions by stabilizing the protein conformation that binds the tetrahedral intermediate(s) formed during glutamine hydrolysis. Inhibited by the product CTP, via allosteric rather than competitive inhibition.
  Function: Catalyzes the ATP-dependent amination of UTP to CTP with either L-glutamine or ammonia as the source of nitrogen. Regulates intracellular CTP levels through interactions with the four ribonucleotide triphosphates.
  Evidence for the pathway: by sequence model
